BglZ regulon
Bacillus amyloliquefaciens FZB42, RegPrecise 3

Biological process: Beta-glucosides utilization
Effector: Beta-glucoside
Regulator family: LacI
Regulator locus tag: RBAM_013640
Regulog: BglZ - Bacillales
Regulator type: Transcription factor
Regulation mode: repressor
Size: 2 genes in 2 operons
Method: comparative genomics reconstruction; positions are relative to the first gene's start codon

Regulated operons:
Operon bglZ
  Site: TATGAAACGCATTCCAGA at -47 (score 6.1)
  bglZ (RBAM_013640): Transcriptional regulator of beta-glucoside utilization, LacI family
Operon bglC
  Site: TCTGAAACGCGTTTCATA at -60 (score 6.6)
  bglC (RBAM_003590): Aryl-phospho-beta-D-glucosidase (EC 3.2.1.86)
